Kinetic measurements of one enzymatic reaction
Aedes aegypti: kynurenine---oxoglutarate transaminase (EC 2.6.1.7), KAT (Q95VY4). Source: Cysteine and keto acids modulate mosquito kynurenine aminotransferase catalyzed kynurenic acid production (PMID 15556614).
  - forward direction; rate law Michaelis-Menten; recombinant; pH 8.5, 45 °C; Km(Methionine) 0.0014 ± 0.0004 M, concentration(2-Oxobutyrate) 0.01 M, concentration(Methionine) 0.0004 to 0.1 M, concentration(unknown compound) 0.04 mg/ml, kcat/Km(Methionine) 1950 M^-1 s^-1, kcat 2.717 ± 0.1667 s^-1

Reaction: 2-Oxobutyrate + Methionine <-> Aminobutyrate + Ketoacid (SABIO-RK)